MNXR101158: Lysophospholipase L1 (2-acylglycerophosphoglycerol, n-C16:0) (periplasm)

Reaction: hexadecanoate + sn-glycero-3-phospho-(1'-rac-glycerol) + H(+) = 1-hexadecanoyl-sn-glycero-3-phospho-(1'-sn-glycerol) + H2O
Mass and charge balanced.
Compounds:
- hexadecanoate (MNXM108; chebi:7896), C16H31O2, charge -1, SMILES CCCCCCCCCCCCCCCC(=O)[O-]
- sn-glycero-3-phospho-(1'-rac-glycerol) (MNXM1106891; chebi:84515), C6H14O8P, charge -1, SMILES O=P([O-])(OCC(O)CO)OC[C@H](O)CO
- H(+) (MNXM1; mnx:PROTON), H, charge 1, SMILES [H+]
- 1-hexadecanoyl-sn-glycero-3-phospho-(1'-sn-glycerol) (MNXM6605; chebi:75158), C22H44O9P, charge -1, SMILES CCCCCCCCCCCCCCCC(=O)OC[C@@H](O)COP(=O)([O-])OC[C@@H](O)CO
- H2O (WATER; mnx:WATER), H2O, charge 0, SMILES [H]O[H]

The same reaction in each source database:
- BiGG LPLIPAL1G160pp (Lysophospholipase L1 (2-acylglycerophosphoglycerol, n-C16:0) (periplasm)): Glycerophosphoglycerol + H+ + Hexadecanoate (n-C16:0) = 1-Acyl-sn-glycero-3-phosphoglycerol (n-C16:0) + H2O H2O
